A compound

Properties
Formula: C17H18O4
Exact mass: 286.1205
Mol weight: 286.3224

Name of this compound: Diphenolic acid
KEGG compound C14294
Also called: 4,4-Bis(4-hydroxyphenyl)pentanoic acid

Cross-references
CAS: 126-00-1
PubChem: 17395294
ChEBI: 34721
NIKKAJI: J151.237D
